Pathway figure: NFKB signaling pathway was regulated via ERK1/2 when THP-1-derived macrophages were treated with the novel NP-siRNA liposomes at 12.5 μg/mL for 24 hours.Notes: The proteomic response was determined by SILAC, and pathways were analyzed using IPA
Paper: Novel targeting of PEGylated liposomes for codelivery of TGF-β1 siRNA and four antitubercular drugs to human macrophages for the treatment of mycobacterial infection: a quantitative proteomic study. Ning-Kui Niu, et al. Drug Des Devel Ther. 2015;9:4441-4470. PMC4535548, F13
Text mining of the figure suggests these Homo sapiens genes: CD4, LCK, TRAF2, TBP

Caption: The NF-κB signaling pathway was regulated via ERK1/2 when THP-1-derived macrophages were treated with the novel NP-siRNA liposomes at 12.5 μg/mL for 24 hours.Notes: The proteomic response was determined by SILAC, and pathways were analyzed using IPA. Red indicates an upregulation; green indicates a downregulation. The intensity of green and red colors indicates the degree of down- or upregulation. Solid arrow indicates direct interaction.Abbreviations: ERK, extracellular signal-regulated kinase; IPA, ingenuity pathway analysis; NF-κB, nuclear factor-κB; NP, nanoparticle; SILAC, stable isotope labeling with amino acids in cell culture; siRNA, small interfering RNA.
